Low RNA Polymerase III activity results in up regulation of HXT2 glucose transporter independently of glucose signaling and despite changing environment
Low RNA Polymerase III activity results in up regulation of HXT2 glucose transporter independently of glucose signaling and despite changing environment. Malgorzata Adamczyk, et al. PLoS One. 2017;12(9):e0185516. PMC5621690, F10

Activation of the Snf1-dependent glucose repression and Snf3/Rgt2-Rgt1 (SRR) signaling pathways do not repress the HXT2 transcription by RNAP II. We propose Ssn6-Tup1 complex as a HXT2 transcription coactivator in rpc128-1007. Under high-glucose conditions, Mth1 degradation occurs. Rgt1, which is phosphorylated by PKA, dissociates from the HXT2 promoter. Mig1, which is bound to the regulatory region, recruits Ssn6-Tup1. The complex transforms into a coactivator complex due to an unidentified intracellular signal and the expression of HXT2 is induced. Under non-fermentable growth conditions in the strain with low RNAP III activity, the Snf3/Rgt2-Rgt1 (SRR) pathway transduces the signal for unfavorable external conditions to Mth1, preventing its degradation. The Rgt1 and Tup1 corepressor complex transforms into an activator complex and strongly induces HXT2 expression.

Text mining of the figure suggests these Homo sapiens genes: PRKAR1B, PRKACG, PRKAR1A, PRKAR2A, NUDT1, PRKAR2B, PRKACB, PRKACA
